MNXR156601: EX M00265

Reaction: (10Z,13Z,16Z)-docosatrienoate [side 1] = (10Z,13Z,16Z)-docosatrienoate [side 2]
Mass and charge balanced. Transport between compartments.
Compounds:
- (10Z,13Z,16Z)-docosatrienoate (MNXM149265; chebi:82903), C22H37O2, charge -1, SMILES CCCCC/C=C\C/C=C\C/C=C\CCCCCCCCC(=O)[O-]

The same reaction in each source database:
- BiGG EX_M00265_e (EX M00265): 10Z,13Z,16Z-Docosatriynoic Acid [model boundary] = 10Z,13Z,16Z-Docosatriynoic Acid [extracellular]
- BiGG HMR_0436 (HMR 0436): 10Z,13Z,16Z-Docosatriynoic Acid [cytosol] = 10Z,13Z,16Z-Docosatriynoic Acid [extracellular]
